roxadustat
Rattus norvegicus, Comparative Toxicogenomics Database, MeSH C584543

Interactions in context:
- roxadustat promotes the reaction [Hyaluronic Acid results in increased cleavage of ATG5 protein] (PMID 27082295)
- roxadustat promotes the reaction [Hyaluronic Acid results in increased expression of BNIP3 protein] (PMID 27082295)
- roxadustat promotes the reaction [Hyaluronic Acid results in increased expression of HIF1A protein] (PMID 27082295)
- roxadustat promotes the reaction [Hyaluronic Acid results in increased cleavage of MAP1LC3B protein] (PMID 27082295)

Effects on cell and tissue processes:
- roxadustat inhibits the reaction [Hyaluronic Acid results in increased positive regulation of mitophagy], in Photoreceptor Cells, Vertebrate (PMID 27082295)
- roxadustat inhibits the reaction [Hyaluronic Acid results in increased positive regulation of reactive oxygen species biosynthetic process], in Retina (PMID 27082295)
- roxadustat inhibits the reaction [Hyaluronic Acid results in increased retinal cell apoptotic process], in Photoreceptor Cells, Vertebrate (PMID 27082295)
